EC 2.4.2.9: uracil phosphoribosyltransferase (BRENDA) (part 3 of 4)
Reaction: UMP + diphosphate = Uracil + 5-phospho-alpha-D-ribose 1-diphosphate

Molecular weight:
- gel filtration and sedimentation analyses: a smaller oligomeric, less active form, dimeric or trimeric, predominates in absence of substrates, a larger aggregated, more active form, pentameric or hexameric, predominates in presence of substrates; Escherichia coli [Jensen 1996]
- 100000 Da (gel filtration); Leishmania donovani [Soysa 2013]
- 109700 Da (gel filtration); Mycobacterium tuberculosis [Villela 2013]
- 111000 Da (sucrose density gradient centrifugation and gel filtration in presence of substrates); Escherichia coli [Jensen 1996]
- 120000 Da (gel filtration); Mycobacterium tuberculosis [Ghode 2015]
- 20000 Da (x * 20000, SDS-PAGE); Syrian hamster adenovirus [Hasegawa 2013]
- 200000-250000 Da (gel filtration); Saccharolobus shibatae [Linde 1996]
- 21289 Da (4 * 21289, calculated from amino acid sequence); Mycobacterium tuberculosis [Villela 2013]
- 22000 Da (4 * 22000, SDS-PAGE); Mycobacterium tuberculosis [Villela 2013]
- 22500 Da (x * 22500, DNA sequence determination); Escherichia coli [Andersen 1992]
- 22500 Da (x * 22500, SDS-PAGE); Escherichia coli [Jensen 1996]
- 23000 Da (x * 23000, SDS-PAGE); Escherichia coli [Yata 2012]
- 23500 Da (3 * 23500, SDS-PAGE); Escherichia coli [Rasmussen 1986]
- 24000-27600 Da (recombinant enzyme, gel filtration and DNA sequence determination); Toxoplasma gondii [Carter 1997]
- 25000 Da (4 * 25000, SDS-PAGE); Mycobacterium tuberculosis [Ghode 2015]
- 27000 Da (1 * 27000, recombinant enzyme, SDS-PAGE); Toxoplasma gondii [Carter 1997]
- 27000 Da (4 * 27000, SDS-PAGE); Leishmania donovani [Soysa 2013]
- 28000 x * 28000, recombinant protein, SDS-PAGE; Toxoplasma gondii [Barchue 1999]
- 33800 Da (calculated from amino acid sequence); Homo sapiens [Li 2007]
- 36000 Da; Tetrahymena pyriformis [Plunkett 1978]
- 36000 Da (2 * 36000, SDS-PAGE); Giardia intestinalis [Dai 1995]
- 38000 Da (x * 47000 + x * 38000, SDS-PAGE); Candida albicans [Alloush 1994]
- 38500 Da (x * 38500, recombinant His6-tagged enzyme, SDS-PAGE); Homo sapiens [Li 2007]
- 46000 Da (gel filtration); [Bacillus] caldolyticus [Jensen 1997]
- 47000 Da (x * 47000 + x * 38000, SDS-PAGE); Candida albicans [Alloush 1994]
- 53000 Da (x * 53000, recombinant UK/UPRT1, SDS-PAGE); Arabidopsis thaliana [Islam 2007]
- 63000 Da (sucrose density gradient centrifugation and gel filtration in absence of substrates); Escherichia coli [Jensen 1996]
- 75000 Da (gel filtration); Escherichia coli [Rasmussen 1986]
- 76000 Da (gel filtration); Giardia intestinalis [Dai 1995]
- 80000 Da; Crithidia luciliae [Asai 1990]
- 80000 Da (gel filtration); Acholeplasma laidlawii, Saccharomyces cerevisiae [McIvor 1983, Natalini 1979]
- 98000 Da (sucrose density gradient centrifugation); Saccharolobus solfataricus [Jensen 2005]

pH optimum:
- 5.5 (at 60°C); Saccharolobus solfataricus [Jensen 2005]
- 6; Giardia intestinalis [Dai 1995]
- 6-6.5 (plateau, substrate uracil); Lactobacillus leichmannii [Lindsay 1972]
- 6.4; Saccharolobus shibatae [Linde 1996]
- 7 (immobilized enzyme); Thermus thermophilus [Del Arco 2020]
- 7.4 (assay at); Lactobacillus bifidus [Flaks 1963]
- 7.5; Candida albicans [Alloush 1994]
- 7.5 (assay at); Saccharomyces cerevisiae, Eremothecium gossypii [O'Brien 2006, Silva 2019]
- 7.5-8; Tetrahymena pyriformis, Acholeplasma laidlawii [Plunkett 1978, McIvor 1983]
- 7.5-8 (substrate 2-thiouracil); Lactobacillus leichmannii [Lindsay 1972]
- 7.5-8.5; Escherichia coli [Rasmussen 1986]
- 7.6-7.8; Saccharomyces cerevisiae [Natalini 1979]
- 7.8 (2-thiouracil); Lactobacillus leichmannii [Lindsay 1972]
- 8; Leishmania donovani [Soysa 2013]
- 8 (free enzyme); Thermus thermophilus [Del Arco 2020]
- 8.5 (assay at); Escherichia coli [Jensen 1996, Lundegaard 1999]
- 8.7 (assay at); Bacillus subtilis [Grabner 2003]

pH range:
- 4-10 (over 60% of maximal activity within this range, profile overview); Thermus thermophilus [Del Arco 2020]
- 5.5-8 (pH 3.8: no activity, pH 5.5: optimum, pH 8: about 20% of maximal activity); Saccharolobus solfataricus [Jensen 2005]
- 5.5-8.5; Giardia intestinalis [Dai 1995]
- 5.8-7 (pH 5.8: about 55% of maximal activity, pH 7.0: about 45% of maximal activity); Saccharolobus shibatae [Linde 1996]
- 6.5-10; Saccharomyces cerevisiae [Natalini 1979]
- 7.2-8 (pH 7.2: about 50% of activity maximum, pH 8.0: about 70% of activity maximum); Acholeplasma laidlawii [McIvor 1983]
- 7.5-8.5 (more than 90% activity between 7.5 and 8.5 with sharp drops in activity 0.5 pH units outside this range); Leishmania donovani [Soysa 2013]

Temperature optimum:
- 100 °C (immobilized enzyme); Thermus thermophilus [Del Arco 2020]
- 30 °C (assay at); Giardia intestinalis, Eremothecium gossypii [Dai 1995, Silva 2019]
- 37 °C (assay at); Escherichia coli, Lactobacillus bifidus, Acholeplasma laidlawii, Lactobacillus leichmannii, Toxoplasma gondii, Bacillus subtilis [Flaks 1963, Rasmussen 1986, McIvor 1983, Lindsay 1972, Carter 1997, Jensen 1996, Grabner 2003, Lundegaard 1999]
- 40 °C; Tetrahymena pyriformis [Plunkett 1978]
- 60 °C (free enzyme); Thermus thermophilus [Del Arco 2020]
- 60 °C (recombinant enzyme); [Bacillus] caldolyticus [Jensen 1997]
- 95 °C (optimal temperature exceeds 95°C); Saccharolobus shibatae [Linde 1996]

Temperature range:
- 22-42 °C; Saccharomyces cerevisiae [Natalini 1979]
- 40-100 °C (over 40% of maximal activity within this range, profile overview); Thermus thermophilus [Del Arco 2020]

pI:
- 5.85 (calculated from amino acid sequence); Homo sapiens [Li 2007]
- 5.85 (sequence calculation); Homo sapiens [Li 2007]

Thermal stability:
- 40 °C (irreversible inactivation above); Tetrahymena pyriformis [Plunkett 1978]
- 45 °C (10 min, 90% remaining activity); Bacillus subtilis [Jensen 1997]
- 50 °C (begins to unfold irreversibly); Toxoplasma gondii [Carter 1997]
- 55 °C (10 min, 20% remaining activity); Bacillus subtilis [Jensen 1997]
- 55 °C (4 min, complete loss of activity); Candida albicans [Alloush 1994]
- 56-57 °C (10 min, 50% loss of activity, recombinant wild-type and mutant, scanning calorimetry); Escherichia coli [Lundegaard 1999]
- 60 °C (10 min, inactivation); Bacillus subtilis [Jensen 1997]
- 60 °C (2 min, complete loss of activity, 1 mM uracil + 0.1 EDTA protect partially); Saccharomyces cerevisiae [Natalini 1979]
- 65 °C (complete inactivation after 5 min); Toxoplasma gondii [Carter 1997]
- 70 °C (10 min, 70% remaining activity); [Bacillus] caldolyticus [Jensen 1997]
- 75 °C (10 min, 5% remaining activity); [Bacillus] caldolyticus [Jensen 1997]
- 80 °C (10 min, inactivation); [Bacillus] caldolyticus [Jensen 1997]
- 80 °C (stable for at least 1 h); Saccharolobus shibatae [Linde 1996]
- 90 °C (half-life: 4 min); Saccharolobus shibatae [Linde 1996]

Stability:
- 1 mM DTT and 0.1 mM EDTA stabilize the purified enzyme; Giardia intestinalis [Dai 1995]
- 2-mercaptoethanol, not essential for stability in long-term storage; Escherichia coli [Rasmussen 1986]
- bovine serum albumin at 2 mg/ml stabilizes; [Bacillus] caldolyticus [Jensen 1997]
- dialysis against buffers of low ionic strength invariably results in complete inactivation, whereas after 3 h dialysis against 0.5 M KCl only 40% of the activity is lost; Lactobacillus bifidus [Flaks 1963]
- enzyme is extremly unstable, UMP stabilizes during storage; Candida albicans [Alloush 1994]
- enzyme is highly unstable, dimethyl sulfoxide stabilizes during purification; Saccharomyces cerevisiae [Natalini 1979]
- ethylene glycol, significantly increases stability with virtually no loss of activity after storage at 4°C for 13 days or after 1 year at -70°C; Escherichia coli [Rasmussen 1986]
- GTP, 5 mM with 10 mM Tris-HCl, pH 7.5, 10 mM MgCl2, 2 mM 2-mercaptoethanol, labilizes with only 15% activity remaining after 13 days, labilizing effect abolished in presence of 5-phospho-alpha-D-ribose 1-diphosphate; Escherichia coli [Rasmussen 1986]
- rapid precipitation of purified enzyme without thiol reducing agents; Toxoplasma gondii [Carter 1997]
- UMP stabilizes the enzyme; Acholeplasma laidlawii [McIvor 1983]

Storage:
- -15°C, partially purified enzyme, loss of 10% activity within 2 weeks; Lactobacillus bifidus [Flaks 1963]
- -20°C, 20 mM Hepes-KOH, pH 7.4, 1 mM DTT, stable for 3 days; Giardia intestinalis [Dai 1995]
- -70°C, 20 mM Hepes-KOH, pH 7.4, 1-2 months without loss of activity; Giardia intestinalis [Dai 1995]
- 0°C, enzyme concentration 0.001 mg/ml, 50% loss of activity in 1 h; [Bacillus] caldolyticus [Jensen 1997]
- 4°C for 13 days or 1 year at -70°C, ethylene glycol, significantly increases stability with virtually no loss of activity; Escherichia coli [Rasmussen 1986]
- 4°C, 10 mM Tris-HCl, pH 7.5, 10 mM MgCl2, 2 mM 2-mercaptoethanol, 44% loss of activity after 8 d; Escherichia coli [Rasmussen 1986]
- 4°C, concentrated enzyme is stable for several months, on dilution occurs rapid loss of activity; [Bacillus] caldolyticus [Jensen 1997]
- 4°C, purified detagged recombinant enzyme, in Tris-NaCl buffer, stable for at least 1 week; Eremothecium gossypii [Silva 2019]
- 4°C, purified enzyme, TMD50 buffer, stable for at least 1 week; Toxoplasma gondii [Carter 1997]
- 4°C, rapid loss of activity when stored in presence of Mg2+; Acholeplasma laidlawii [McIvor 1983]
- 4°C, Tris-HCl, pH 8.0, 1 mM EDTA, 2 mM DTT, 1 mM UMP, loss of 40% activity in 1 week; Candida albicans [Alloush 1994]
- 4°C, Tris-HCl, pH 8.0, 1 mM EDTA, 2 mM DTT, loss of 70% activity in 4 days; Candida albicans [Alloush 1994]

Crystal structure:
- computational docking of inhibitor 5-fluorouracil to the active site of the enzyme. 5-fluorouracil forms hydrogen bonds with residues Tyr192, Gly196, and Leu197 in the complex. 5-fluorouracil shows low average free energy binding with the enzyme which indicates stronger binding than the natural substrate uracil; Escherichia coli [Yata 2012]
- enzyme in complex with UMP, enzyme in complex with CTP, structure with UMP bound in half of the active sites. Hanging-drop vapour-diffusion method; Saccharolobus solfataricus [Arent 2005]
- hanging drop-vapour diffusion method, enzyme complexed with uracil and 5-phosphoribose 1-diphosphate, 20 mg/ml, mixing of equal volumes, 15 mM sodium citrate/phosphate, 0.2 M NaCl, pH 4.7, 10% polyethylene glycol 3400, X-ray diffraction structure analysis, dynamic light scattering; Toxoplasma gondii [Schumacher 2002]
- hanging drop-vapour diffusion technique, 2.0 M ammonium phosphate as precipitant, pH 8.0, room temperature, X-ray diffraction structure analysis, crystals are enzymatically active, wild-type and mutant enzymes; Toxoplasma gondii [Barchue 1999]
- sitting drop vapor diffusion method, using 0.1 M sodium acetate trihydrate pH 4.6, 1.5 M sodium formate with a 2:1 reservoir-to-protein solution ratio at 25°C; Mycobacterium tuberculosis [Ghode 2015]
- two structures of the activated state enzyme in complex with GTP, X-ray diffraction structure determination and analysis at 2.8 A resolution, the first structure which contains PRPP in all active sites, and 2.9 A resolution, for the second structure with PRPP in two sites and the hydrolysis products ribose-5-phosphate and diphosphate in the other sites, respectively, and a third structure of the enzyme in complex with UMP and the allosteric inhibitor CTP; Saccharolobus solfataricus [Christoffersen 2009]
- vapour diffusion using hanging or sitting drops, room temperature, protein solution 20 mg/ml, pH 7.0, 5 mM phosphate, 0.003 ml + 0.003 ml reservoir solution, pH 7.5, 6-10% polyethylene glycol 4000, 0.1 M HEPES, crystals appeared after 3 weeks, structure determination and analysis; [Bacillus] caldolyticus [Kadziola 2002]

Cloning:
- cloning from a fetal brain cDNA library, DNA and amino acid sequence determination, subcloning in Escherichia coli strain DH5alpha, expression of His6-tagged enzyme in Escherichia coli strain M15, phylogenetic analysis, expressionin AD293 cells, tissue and subcellular expression pattern; Homo sapiens [Li 2007]
- co-expression of gene CodA, encoding cytosine deaminase, and gene upp, encoding uracil phosphoribosyl transferase, renders HeLa cells sensitive to 5-fluorocytosine, converted to toxic 5-fluorouracil by cytosine deaminase, and enhanced a bystander effect mediated by a gap junction mechanism, 1% cytosine deaminase+-UPP+ cells are able to kill 40% of the cell population if the cells are communicating; Homo sapiens [Tanaka 2009]
- coexpression of the uracil phosphoribosyltransferase gene with a chimeric human nerve growth factor receptor/yeast cytosine deaminase fusion gene, using a single retroviral vector, augments cytotoxicity of transduced human T cells, CEM cells, exposed to 5-fluorocytosine; Saccharomyces cerevisiae [O'Brien 2006]
- cytosine deaminase-UPRT-red fluorescence protein fusion proteins are expressed in Rattus norvegicus R-3327-AT cells; Homo sapiens [Xing 2008]
- DNA and amino acid sequence determination and analysis of the natural chimeric gene UK/UPRT1 encoding uridine kinase, UK, and uracil phosphoribosyltransferase, UPRT, expressionin Escherichia coli, transient expression as C-terminally GFP-tagged enzyme in Arabidopsis thaliana mesophyll protoplasts, 5-FU sensitivity of the Escherichia coli upp mutants is influenced by the expression of AtUK/UPRT1, as well as the 5-FU and 5-FD sensitivity of Escherichia coli upp-udk mutants, overview; Arabidopsis thaliana [Islam 2007]
- DNA and amino acid sequence determination and analysis, overexpression in enzyme-deficient Escherichia coli; [Bacillus] caldolyticus [Jensen 1997, Kadziola 2002]
- DNA sequence determination and analysis, gene upp belongs to purMN operon, complementation of deficient Escherichia coli strain; Escherichia coli [Andersen 1992]
- DNA sequence determination, functional overexpression in Escherichia coli BL21(DE3)plyS; Toxoplasma gondii [Barchue 1999]
- expressed in A2780 cells, A2780/Taxol cells, Skov3 cells, and Skov3/Taxol cells; Homo sapiens [Lu 2007]
- expressed in AsPC-1, BxPC3, CaPan-1, MIA, PaCa-2, Panc-1, and HT-29 cell lines; Saccharomyces cerevisiae [Fogar 2007]
- expressed in BHK-21 cells and HAT-29 cells; Escherichia coli [Gopinath 2008]
- expressed in Escherichia coli BL21(DE3) cells; Mycobacterium tuberculosis [Villela 2013]
- expressed in Escherichia coli BL21Star (DE3) One Shot cells; Leishmania donovani [Soysa 2013]
- expressed in Escherichia coli strain JM109; Arabidopsis thaliana [Islam 2007]
- expressed in Escherichia coli strain M15 and in AD-293 cells; Homo sapiens [Li 2007]
- expressed in Escherichia coli Tuner (DE3) cells; Mycobacterium tuberculosis [Ghode 2015]
- expressed in HaP-T1 cells; Syrian hamster adenovirus [Hasegawa 2013]
- expressed in HeLa cells; Arabidopsis thaliana [Narayanan 2016]
- expressed in LNCaP cells; Escherichia coli [Zhao 2008]
- expression in Escherichia coli; Saccharolobus solfataricus [Jensen 2005]
- expression in human adipose tissue-derived mesenchymal stem cells; Saccharomyces cerevisiae [Altanerova 2012]
- expression of the fusion gene CDUPRT, combining cytosine deaminase combined with uracil phosphoribosyl transferase, in RM1 cancer cells in a gene therapeutic approach, overview; Mus musculus [Khatri 2006]
- functional overexpression in Escherichia coli JM109; Toxoplasma gondii [Carter 1997, Schumacher 2002]
- gene AGOS_AFR052C, sequence comparisons, phylogenetic tree, functional recombinant expression of the enzyme with an N-terminal fusion to TrxA as a soluble enzyme in Escherichia coli; Eremothecium gossypii [Silva 2019]
- gene UPP, DNA and amino acid sequence determination and analysis, gene structure, sequence comparison, and phylogenetic analysis, Comparison to uracil kinase-like proteins possessing UPRT domains. The single nuclear gene encoding UPP targeted to plastids is responsible for almost all UPRT activity in Arabidopsis thaliana; Arabidopsis thaliana [Mainguet 2009]
- gene upp, recombinant expression, the basal level of MtUPRT expression is independent of either growth medium used, addition of bases, or oxygen presence/absence; Mycobacterium tuberculosis [Villela 2017]
- gene upp, recombinant overexpression of 35S:FCY-UPP and pMYB60:FCY-UPP constructs in Arabdopsis thaliana ecotype Col-0, which affects the effect of 5-fluorouracil (5-FC) on the plants compared to wild-type plants, analysis of the tissue specificity of the FCY-UPP tandem, overview. The enzyme tandem is expressed in the xylem pole pericycle cells from which lateral roots are being formed. Expressing FCYUPP in the lateral root cap and epidermis using the J0951 enhancer trap line results in a strong reduction of primary root growth. Similarly, when FCY-UPP proteins are expressed in the guard cells using the pMYB60 promoter, no reduction in total leaf area is observed. These observations suggest that both the FCY-UPP tandem protein and the products of 5-FC incorporation remain in the cells where the construct is expressed, at least on a short time-scale. A tagged version of FCY-UPP fused to the GFP reporter is expressed under the epidermis-specific promoter of WEREWOLF; Escherichia coli [Leonhardt 2019]
- gene upp, upp gene is part of the lp_2376-glyA-upp operon, upp expression depends on the upp-pyrP gene cluster, pyrP encodes a high affinity uracil transporter, which is expressed and regulated independently of upp, overview; Lactiplantibacillus plantarum [Arsene-Ploetze 2006]
- overexpressing from plasmid in Escherichia coli strain NF1815; Escherichia coli [Jensen 1996]
- overexpression of wild-type and mutant P131D in Escherichia coli; Escherichia coli [Lundegaard 1999]
- recombinant expression of N-terminal His6-tagged TtUPRT; Thermus thermophilus [Del Arco 2020]
- wild-type and mutant C128V; Toxoplasma gondii [Schumacher 2002]

Purification:
- DEAE Sepharose column chromatography, Mono Q column chromatography, and Sephacryl S-300 gel filtration; Mycobacterium tuberculosis [Villela 2013]
- from strain SO 1346; Escherichia coli [Rasmussen 1986]
- MonoQ column chromatography and Superdex 200 gel filtration; Mycobacterium tuberculosis [Ghode 2015]
- Ni-NTA affinity column chromatography; Homo sapiens [Li 2007]
- Ni-NTA column chromatography; Leishmania donovani [Soysa 2013]
- only partial, due to the labile nature of the enzyme further purification is unsuccessful; Candida albicans [Alloush 1994]
- partial; Acholeplasma laidlawii, Saccharolobus shibatae [McIvor 1983, Linde 1996]
- recombinant enzyme from Escherichia coli, cleavage of the TrxA fusion protein with TEV protease; Eremothecium gossypii [Silva 2019]
- recombinant from enzyme-deficient Escherichia coli; [Bacillus] caldolyticus [Jensen 1997]
- recombinant from Escherichia coli; Toxoplasma gondii [Carter 1997, Barchue 1999]
- recombinant from overexpressing strain; Escherichia coli [Jensen 1996]
- recombinant His6-tagged enzyme from Escherichia coli strain M15 by nickel affinity chromatography; Homo sapiens [Li 2007]
- recombinant wild-type and mutant P131D from overexpressing Escherichia coli; Escherichia coli [Lundegaard 1999]

Application:
- MtUPRT is unlikely to be a good target for drugs against Mycobacterium tuberculosis; Mycobacterium tuberculosis [Villela 2017]
- analysis (biosynthetic labeling of RNA with uracil phosphoribosyltransferase allows cell-specific microarray analysis of mRNA synthesis and decay); Toxoplasma gondii [Cleary 2005]
- medicine (combination of 5-flurocytosine/cytosine deaminase-uracil phosphoribosyltransferase with curcumin can be a potential chemosensitization strategy for cancer treatment); Escherichia coli [Gopinath 2008]
- medicine (enzyme is a possible therapeutic target); Toxoplasma gondii [Carter 1997]
- medicine (in presence of 5-fluorocytosine, rat glioblastoma cells C6 and C6r5-FU are sensitive to the cytotoxic effect of human adipose tissue-derived mesenchymal stem cells expressing yeast cytosinedeaminase::uracil phosphoribosyltransferase. The stem cells migrate to glioblastoma cells in vivo and mediate inhibition of glioblastoma growth); Saccharomyces cerevisiae [Altanerova 2012]
- medicine (increased expression of UPRT may improve the antitumoral effect of 5-fluorouracil and 5-fluorocytosine, and thereby enhance the potential gene-directed enzyme prodrug therapy); Homo sapiens [Xing 2008]
- medicine (the CD/UPRT construct confers 5-fluorocytosine sensitivity to some pancreatic cell lines); Saccharomyces cerevisiae [Fogar 2007]
- medicine (the efficiacy of 5-fluorouracil-based chemotherapy in prostate cancers can be significantly improved by targeted expression of the suicide gene UPRT under the control of the human prostate-specific membrane antigen promotor/enhancer); Escherichia coli [Zhao 2008]
- medicine (the enzyme augments the cancer treatment efficacy of 5-fluorouracil in vitro); Arabidopsis thaliana [Narayanan 2016]
- medicine (the enzyme increases the sensitivity to 5-fluorouracil in HaP-T1 cells in vitro); Syrian hamster adenovirus [Hasegawa 2013]
- molecular biology (engineering the yeast fluorocytosine deaminase (FCY1) gene by creating a fusion with the bacterial uracil phosphoribosyl transferase (UPP) gene results in a recombinant protein that converts the precursor 5-fluorocytosine (5-FC) into 5-fluorouracyl, a drug used in the treatment of a range of cancers, which triggers DNA and RNA damage. The tissue-specific FCY-UPP system is a great tool to inactivate cells in a precise spatial and temporal manner, method evaluation, overview); Escherichia coli [Leonhardt 2019]
- pharmacology (potential target for the development of new antibiotics); [Bacillus] caldolyticus [Kadziola 2002]
- synthesis (MtTtUPRT is successfully applied in the enzymatic synthesis of therapeutic NMP analogues. The immobilized enzyme is usable as a biocatalyst in the synthesis of different 5-modified uridine-5'-monophosphates at short times. MTtUPRT3 can be reused up to 8 times in the synthesis of uridine-5'-monophosphate (UMP) with maximum activity at 100°C and pH 7.0 (activity 968 IU/g support, retaining activity 100%). Potential application of MTtUPRT3 as industrial biocatalyst); Thermus thermophilus [Del Arco 2020]

References:
[Flaks 1963] Flaks, J.G. Nucleotide synthesis from 5-phosphoribosylpyrophosphate (1963), Methods Enzymol., 6, 136-158.
[Asai 1990] Asai, T.; Lee, C.S.; Chandler, A.; O'Sullivan, W.J. Purification and characterization of uracil phosphoribosyltransferase from Crithidia luciliae (1990), Comp. Biochem. Physiol. B, 95, 159-163.
[Plunkett 1978] Plunkett, W.; Moner, J.G. UMP pyrophosphorylase of Tetrahymena pyriformis. Partial purification and properties (1978), Arch. Biochem. Biophys., 187, 264-271.
[Andersen 1992] Andersen, P.S.; Smith, J.M.; Mygind, B. Characterization of the upp gene encoding uracil phosphoribosyltransferase of Escherichia coli K12 (1992), Eur. J. Biochem., 204, 51-56.
[Rasmussen 1986] Rasmussen, U.B.; Mygind, B.; Nygaard, P. Purification and some properties of uracil phosphoribosyltransferase from Escherichia coli K12 (1986), Biochim. Biophys. Acta, 881, 268-275.
[McIvor 1983] McIvor, R.S.; Wohlhueter, R.M.; Plagemann, P.G.W. Uracil phosphoribosyltransferase from Acholeplasma laidlawii: partial purification and kinetic properties (1983), J. Bacteriol., 156, 192-197.
[Lindsay 1972] Lindsay, R.H.; Tillery, C.R.; Yu, M.Y.W. Conversion of the antithyroid drug 2-thiouracil to 2-thio-5-UMP by UMP pyrophosphorylase (1972), Arch. Biochem. Biophys., 148, 466-474.
[Natalini 1979] Natalini, P.; Ruggieri, S.; Santarelli, I.; Vita, A.; Magni, G. Bakers yeast UMP:pyrophosphate phosphoribosyltransferase. Purification, enzymatic and kinetic properties (1979), J. Biol. Chem., 254, 1558-1563.
[Alloush 1994] Alloush, H.M.; Kerridge, D. Characterization of a partially purified uracil phosphoribosyltransferase from the opportunistic pathogen Candida albicans (1994), Mycopathologia, 125, 129-141.
[Carter 1997] Carter, D.; Donald, R.G.K.; Roos, D.; Ullman, B. Expression, purification, and characterization of uracil phosphoribosyltransferase from Toxoplasma gondii (1997), Mol. Biochem. Parasitol., 87, 137-144.
[Dai 1995] Dai, Y.P.; Lee, C.S.; O'Sullivan, W.J. Properties of uracil phosphoribosyltransferase from Giardia intestinalis (1995), Int. J. Parasitol., 25, 207-214.
[Jensen 1996] Jensen, K.F.; Mygind, B. Different oligomeric states are involved in the allosteric behavior of uracil phosphoribosyltransferase from Escherichia coli (1996), Eur. J. Biochem., 240, 637-645.
[Jensen 1997] Jensen, H.K.; Mikkelsen, N.; Neuhard, J. Recombinant uracil phosphoribosyltransferase from the thermophile Bacillus caldolyticus: expression, purification, and partial characterization (1997), Protein Expr. Purif., 10, 356-364.
[Grabner 2003] Grabner, G.K.; Switzer, R.L. Kinetic studies of the uracil phosphoribosyltransferase reaction catalyzed by the Bacillus subtilis pyrimidine attenuation regulatory protein PyrR (2003), J. Biol. Chem., 278, 6921-6927.
[Lundegaard 1999] Lundegaard, C.; Jensen, K.F. Kinetic mechanism of uracil phosphoribosyltransferase from Escherichia coli and catalytic importance of the conserved proline in the PRPP binding site (1999), Biochemistry, 38, 3327-3334.
[Barchue 1999] Barchue, J.; Symersky, J.; Narayana, S.V.; Moore, J.K.; DeLucas, L.J.; Chattopadhyay, D. Expression, purification, crystallization and preliminary X-ray diffraction analysis of uracil phosphoribosyltransferase of Toxoplasma gondii (1999), Acta Crystallogr. Sect. D, 55, 347-349.
[Schumacher 2002] Schumacher, M.A.; Bashor, C.J.; Song, M.H.; Otsu, K.; Zhu, S.; Parry, R.J.; Ullman, B.; Brennan, R.G. The structural mechanism of GTP stabilized oligomerization and catalytic activation of the Toxoplasma gondii uracil phosphoribosyltransferase (2002), Proc. Natl. Acad. Sci. USA, 99, 78-83.
[Kadziola 2002] Kadziola, A.; Neuhard, J.; Larsen, S. Structure of product-bound Bacillus caldolyticus uracil phosphoribosyltransferase confirms ordered sequential substrate binding (2002), Acta Crystallogr. Sect. D, 58, 936-945.
[Arent 2005] Arent, S.; Harris, P.; Jensen, K.F.; Larsen, S. Allosteric regulation and communication between subunits in uracil phosphoribosyltransferase from Sulfolobus solfataricus (2005), Biochemistry, 44, 883-892.
[Jensen 2005] Jensen, K.F.; Arent, S.; Larsen, S.; Schack, L. Allosteric properties of the GTP activated and CTP inhibited uracil phosphoribosyltransferase from the thermoacidophilic archaeon Sulfolobus solfataricus (2005), FEBS J., 272, 1440-1453.
[Cleary 2005] Cleary, M.D.; Meiering, C.D.; Jan, E.; Guymon, R.; Boothroyd, J.C. Biosynthetic labeling of RNA with uracil phosphoribosyltransferase allows cell-specific microarray analysis of mRNA synthesis and decay (2005), Nat. Biotechnol., 23, 232-237.
[O'Brien 2006] O'Brien, T.A.; Tuong, D.T.; Basso, L.M.; McIvor, R.S.; Orchard, P.J. Coexpression of the uracil phosphoribosyltransferase gene with a chimeric human nerve growth factor receptor/cytosine deaminase fusion gene, using a single retroviral vector, augments cytotoxicity of transduced human T cells exposed to 5-fluorocytosine (2006), Hum. Gene Ther., 17, 518-530.
[Arsene-Ploetze 2006] Arsene-Ploetze, F.; Nicoloff, H.; Kammerer, B.; Martinussen, J.; Bringel, F. Uracil salvage pathway in Lactobacillus plantarum: transcription and genetic studies (2006), J. Bacteriol., 188, 4777-4786.
[Khatri 2006] Khatri, A.; Zhang, B.; Doherty, E.; Chapman, J.; Ow, K.; Pwint, H.; Martiniello-Wilks, R.; Russell, P.J. Combination of cytosine deaminase with uracil phosphoribosyl transferase leads to local and distant bystander effects against RM1 prostate cancer in mice (2006), J. Gene Med., 8, 1086-1096.
[Li 2007] Li, J.; Huang, S.; Chen, J.; Yang, Z.; Fei, X.; Zheng, M.; Ji, C.; Xie, Y.; Mao, Y. Identification and characterization of human uracil phosphoribosyltransferase (UPRTase) (2007), J. Hum. Genet., 52, 415-422.
[Islam 2007] Islam, M.R.; Kim, H.; Kang, S.W.; Kim, J.S.; Jeong, Y.M.; Hwang, H.J.; Lee, S.Y.; Woo, J.C.; Kim, S.G. Functional characterization of a gene encoding a dual domain for uridine kinase and uracil phosphoribosyltransferase in Arabidopsis thaliana (2007), Plant Mol. Biol., 63, 465-477.
[Linde 1996] Linde, L.; Jensen, K.F. Uracil phosphoribosyltransferase from the extreme thermoacidophilic archaebacterium Sulfolobus shibatae is an allosteric enzyme, activated by GTP and inhibited by CTP. (1996), Biochim. Biophys. Acta, 1296, 16-22.
[Xing 2008] Xing, L.; Deng, X.; Kotedia, K.; Ackerstaff, E.; Ponomarev, V.; Clifton Ling, C.; Koutcher, J.A.; Li, G.C. Non-invasive molecular and functional imaging of cytosine deaminase and uracil phosphoribosyltransferase fused with red fluorescence protein (2008), Acta Oncol., 47, 1211-1220.
[Lu 2007] Lu, S.; Wang, X.; Xiao, L.; Cai, L.; Zhang, Y.; Wang, H.; Wang, Z. Gene therapy for ovarian cancer using adenovirus-mediated transfer of cytosine deaminase gene and uracil phosphoribosyltransferase gene directed by MDR1 promoter (2007), Cancer Biol. Ther., 6, 397-404.
[Gopinath 2008] Gopinath, P.; Ghosh, S.S. Apoptotic induction with bifunctional E.coli cytosine deaminase-uracil phosphoribosyltransferase mediated suicide gene therapy is synergized by curcumin treatment in vitro (2008), Mol. Biotechnol., 39, 39-48.
[Fogar 2007] Fogar, P.; Navaglia, F.; Basso, D.; Greco, E.; Zambon, C.F.; Fadi, E.; Falda, A.; Stranges, A.; Vannozzi, F.; Danesi, R.; Pedrazzoli, S.; Plebani, M. Suicide gene therapy with the yeast fusion gene cytosine deaminase/uracil phosphoribosyltransferase is not enough for pancreatic cancer (2007), Pancreas, 35, 224-231.
[Zhao 2008] Zhao, F.J.; Zhang, S.; Yu, Z.M.; Xia, S.J.; Li, H. Specific targeting of prostate cancer cells in vitro by the suicide gene/prodrug system, uracil phosphoribosyltransferase/5-fluorouracil, under the control of prostate-specific membrane antigen promoter/enhancer (2008), Prostate Cancer Prostatic. Dis., 12, 166-171.
[Tanaka 2009] Tanaka, T.; Duflot-Dancer, A.; Tiraby, M.; Piccoli, C.; Tiraby, G.; Yamasaki, H.; Mesnil, M. Bystander effect from cytosine deaminase and uracil phosphoribosyl transferase genes in vitro: a partial contribution of gap junctions (2009), Cancer Lett., 282, 43-47.
[Christoffersen 2009] Christoffersen, S.; Kadziola, A.; Johansson, E.; Rasmussen, M.; Willemoes, M.; Jensen, K.F. Structural and kinetic studies of the allosteric transition in Sulfolobus solfataricus uracil phosphoribosyltransferase: Permanent activation by engineering of the C-terminus (2009), J. Mol. Biol., 393, 464-477.
[Mainguet 2009] Mainguet, S.E.; Gakiere, B.; Majira, A.; Pelletier, S.; Bringel, F.; Guerard, F.; Caboche, M.; Berthome, R.; Renou, J.P. Uracil salvage is necessary for early Arabidopsis development (2009), Plant J., 60, 280-291.
[Altanerova 2012] Altanerova, V.; Cihova, M.; Babic, M.; Rychly, B.; Ondicova, K.; Mravec, B.; Altaner, C. Human adipose tissue-derived mesenchymal stem cells expressing yeast cytosinedeaminase:uracil phosphoribosyltransferase inhibit intracerebral rat glioblastoma (2012), Int. J. Cancer, 130, 2455-2463.
[Yata 2012] Yata, V.; Sen, K.; Kumar, M.; Ghosh, S. Interaction studies of E. coli uracil phosphoribosyltransferase with 5-fluorouracil for potent anti cancer activity (2012), Med. Chem. Res., 21, 1149-1155.
[Ghode 2015] Ghode, P.; Jobichen, C.; Ramachandran, S.; Bifani, P.; Sivaraman, J. Structural basis of mapping the spontaneous mutations with 5-flurouracil in uracil phosphoribosyltransferase from Mycobacterium tuberculosis (2015), Biochem. Biophys. Res. Commun., 467, 577-582.
[Narayanan 2016] Narayanan, S.; Sanpui, P.; Sahoo, L.; Ghosh, S.S. Unravelling the potential of a new uracil phosphoribosyltransferase (UPRT) from Arabidopsis thaliana in sensitizing HeLa cells towards 5-fluorouracil (2016), Int. J. Biol. Macromol., 91, 310-316.
[Hasegawa 2013] Hasegawa, N.; Abei, M.; Yokoyama, K.K.; Fukuda, K.; Seo, E.; Kawashima, R.; Nakano, Y.; Yamada, T.; Nakade, K.; Hamada, H.; Obata, Y.; Hyodo, I. Cyclophosphamide enhances antitumor efficacy of oncolytic adenovirus expressing uracil phosphoribosyltransferase (UPRT) in immunocompetent Syrian hamsters (2013), Int. J. Cancer, 133, 1479-1488.
[Soysa 2013] Soysa, R.; Wilson, Z.N.; Elferich, J.; Forquer, I.; Shinde, U.; Riscoe, M.K.; Yates, P.A.; Ullman, B. Substrate inhibition of uracil phosphoribosyltransferase by uracil can account for the uracil growth sensitivity of Leishmania donovani pyrimidine auxotrophs (2013), J. Biol. Chem., 288, 29954-29964.
[Villela 2013] Villela, A.D.; Ducati, R.G.; Rosado, L.A.; Bloch, C.J.; Prates, M.V.; Goncalves, D.C.; Ramos, C.H.; Basso, L.A.; Santos, D.S. Biochemical characterization of uracil phosphoribosyltransferase from Mycobacterium tuberculosis (2013), PLoS ONE, 8, e56445.
[Leonhardt 2019] Leonhardt, N.; Divol, F.; Chiarenza, S.; Deschamps, S.; Renaud, J.; Giacalone, C.; Laurent, N.; Berthome, R.; Peret, B. Tissue-specific inactivation by cytosine deaminase/uracil phosphoribosyl transferase as a tool to study plant biology (2019), Plant J., 101, 731-741 .
[Del Arco 2020] Del Arco, J.; Galindo, J.; Clemente-Suarez, V.J.; Corrales, A.; Fernandez-Lucas, J. Sustainable synthesis of uridine-5-monophosphate analogues by immobilized uracil phosphoribosyltransferase from Thermus thermophilus (2020), Biochim. Biophys. Acta, 1868, 140251 .
[Villela 2017] Villela, A.D.; Pham, H.; Jones, V.; Grzegorzewicz, A.E.; Rodrigues-Junior, V.D.; Campos, M.M.; Basso, L.A.; Jackson, M.; Santos, D.S. Analysis of uracil phosphoribosyltransferase expression in Mycobacterium tuberculosis and evaluation of upp knockout strain in infected mice (2017), FEMS Microbiol. Lett., 364, gnx023 .
[Silva 2019] Silva, R.; Aguiar, T.Q.; Oliveira, C.; Domingues, L. Physiological characterization of a pyrimidine auxotroph exposes link between uracil phosphoribosyltransferase regulation and riboflavin production in Ashbya gossypii (2019), New Biotechnol., 50, 1-8 .